# HNRNPK
Organism: Homo sapiens

Complexes listed under this subunit:
- HNRNPK x2, BRD3 x2 [PDB; PDB:7rjk]
- HNRNPK x2 [PDB; PDB:1zzj, PDB:1zzi]
- KPNA2 x2, HNRNPK x2 [PDB; PDB:7cru]